(R)-pantothenate biosynthesis in Staphylococcus aureus (strain bovine RF122 / ET3-1)

Class: Cofactor biosynthesis

Sub-pathway: (R)-pantoate from 3-methyl-2-oxobutanoate
Step 1 of 2: 3-methyl-2-oxobutanoate hydroxymethyltransferase, gene panB (SAB2472c), UniProt Q2YWF9, EC 2.1.2.11
  (6R)-5,10-methylene-5,6,7,8-tetrahydrofolate + 3-methyl-2-oxobutanoate + H2O = 2-dehydropantoate + (6S)-5,6,7,8-tetrahydrofolate [RHEA:11824]
  Cofactors: Mg(2+)
  Location: Cytoplasm
  Evidence for the pathway: by sequence model

Sub-pathway: beta-alanine from L-aspartate
Step 1 of 1: Aspartate 1-decarboxylase, gene panD (SAB2470c), UniProt Q2YWG1, EC 4.1.1.11
  L-aspartate + H(+) = beta-alanine + CO2 [RHEA:19497]
  Cofactors: pyruvate
  Location: Cytoplasm
  Function: Catalyzes the pyruvoyl-dependent decarboxylation of aspartate to produce beta-alanine.
  Evidence for the pathway: by sequence model

Sub-pathway: (R)-pantothenate from (R)-pantoate and beta-alanine
Step 1 of 1: Pantothenate synthetase, gene panC (SAB2471c), UniProt Q2YWG0, EC 6.3.2.1
  (R)-pantoate + beta-alanine + ATP = (R)-pantothenate + AMP + diphosphate + H(+) [RHEA:10912]
  Location: Cytoplasm
  Function: Catalyzes the condensation of pantoate with beta-alanine in an ATP-dependent reaction via a pantoyl-adenylate intermediate.
  Evidence for the pathway: by sequence model
